Reaction: 1,2-Diacyl-sn-glycerol(22:6(4Z,7Z,10Z,13Z,16Z,19Z)/20:5(5Z,8Z,11Z,14Z,17Z)) + Phosphatidylcholine(18:0/22:6(4Z,7Z,10Z,13Z,16Z,19Z)) = 1-18:0-2-lysophosphatidylcholine + Triacylglycerol (22:6(4Z,7Z,10Z,13Z,16Z,19Z)/20:5(5Z,8Z,11Z,14Z,17Z)/22:6(4Z,7Z,10Z,13Z,16Z,19Z))
Not balanced or not checked.
Compounds:
- 1,2-Diacyl-sn-glycerol(22:6(4Z,7Z,10Z,13Z,16Z,19Z)/20:5(5Z,8Z,11Z,14Z,17Z)) (MNXM1091585; biggM:12dgr226n3205n3)
- Phosphatidylcholine(18:0/22:6(4Z,7Z,10Z,13Z,16Z,19Z)) (MNXM1093761; biggM:pc180226n3)
- 1-18:0-2-lysophosphatidylcholine (MNXM1091651; biggM:1agpc180)
- Triacylglycerol (22:6(4Z,7Z,10Z,13Z,16Z,19Z)/20:5(5Z,8Z,11Z,14Z,17Z)/22:6(4Z,7Z,10Z,13Z,16Z,19Z)) (MNXM1094236; biggM:tag226n3205n3226n3)

The same reaction in each source database:
- BiGG: 1-18:0-2-lysophosphatidylcholine + Triacylglycerol (22:6(4Z,7Z,10Z,13Z,16Z,19Z)/20:5(5Z,8Z,11Z,14Z,17Z)/22:6(4Z,7Z,10Z,13Z,16Z,19Z)) = 1,2-Diacyl-sn-glycerol(22:6(4Z,7Z,10Z,13Z,16Z,19Z)/20:5(5Z,8Z,11Z,14Z,17Z)) + Phosphatidylcholine(18:0/22:6(4Z,7Z,10Z,13Z,16Z,19Z))

Names: Phospholipid: diacylglycerol acyltransferase (22:6(4Z,7Z,10Z,13Z,16Z,19Z)/20:5(5Z,8Z,11Z,14Z,17Z)/22:6(4Z,7Z,10Z,13Z,16Z,19Z))

Source identifiers: BiGG PLDAGAT_DHA_EPA_DHA_PC_4_c
MetaNetX MNXR161071
